MNXR181903: aldehyde dehydrogenase [NAD(P)+]

Reaction: (11Z, 13Z)-icosa-11,13-dienoate (MNXM40789) + NADPH (MNXM738702) = abieta-7,13-dien-18-al (MNXM490943) + NADP(+) (MNXM5) + H2O (WATER)
Not balanced or not checked.
Compounds:
- (11Z, 13Z)-icosa-11,13-dienoate (MNXM40789; metacycM:CPD-9792), C20H35O2, charge -1, SMILES CCCCCC/C=C\C=C/CCCCCCCCCC(=O)[O-]
- NADPH (MNXM738702; chebi:57783), C21H26N7O17P3, charge -4, SMILES NC(=O)C1=CN([C@@H]2O[C@H](COP(=O)([O-])OP(=O)([O-])OC[C@H]3O[C@@H](N4C=NC5=C4N=CN=C5N)[C@H](OP(=O)([O-])[O-])[C@@H]3O)[C@@H](O)[C@H]2O)C=CC1
- abieta-7,13-dien-18-al (MNXM490943; chebi:29509), C20H30O, charge 0, SMILES CC(C)C1=CC2=CC[C@@H]3[C@](C)(CCC[C@@]3(C)C=O)[C@H]2CC1
- NADP(+) (MNXM5; chebi:58349), C21H25N7O17P3, charge -3, SMILES NC(=O)C1=CC=C[N+]([C@@H]2O[C@H](COP(=O)([O-])OP(=O)([O-])OC[C@H]3O[C@@H](N4C=NC5=C4N=CN=C5N)[C@H](OP(=O)([O-])[O-])[C@@H]3O)[C@@H](O)[C@H]2O)=C1
- H2O (WATER; mnx:WATER), H2O, charge 0, SMILES [H]O[H]
EC numbers: 1.2.1.5 (aldehyde dehydrogenase [NAD(P)(+)])

The same reaction in each source database:
- ModelSEED rxn36593 (aldehyde dehydrogenase [NAD(P)+]; ALDEHYDE-DEHYDROGENASE-NADORNOP+-RXN.c.metaexp.CPD-8693_CPD-9792_NADP_NADPH; ALDH; aldehyde:NAD(P)+ oxidoreductase): H2O + NADP + 4 H+ + Abietal = NADPH + 11Z, 13Z-eicosadienoate
